IMP biosynthesis via de novo pathway in Salinispora arenicola (strain CNS-205)

Class: Purine metabolism

Sub-pathway: 5-amino-1-(5-phospho-D-ribosyl)imidazole-4-carboxamide from 5-amino-1-(5-phospho-D-ribosyl)imidazole-4-carboxylate
Step 1 of 2: Phosphoribosylaminoimidazole-succinocarboxamide synthase, gene purC (Sare_4107), UniProt A8M3D4, EC 6.3.2.6
  5-amino-1-(5-phospho-D-ribosyl)imidazole-4-carboxylate + L-aspartate + ATP = (2S)-2-[5-amino-1-(5-phospho-beta-D-ribosyl)imidazole-4-carboxamido]succinate + ADP + phosphate + 2 H(+) [RHEA:22628]
  Evidence for the pathway: by sequence model
